N-(2-cyclohexyloxy-4-nitrophenyl)methanesulfonamide (part 2 of 2)
Homo sapiens, Comparative Toxicogenomics Database, MeSH C080955

- N-(2-cyclohexyloxy-4-nitrophenyl)methanesulfonamide inhibits the reaction [pirinixic acid results in increased expression of PPARA mRNA] (PMID 11840453)
- N-(2-cyclohexyloxy-4-nitrophenyl)methanesulfonamide inhibits the reaction [Cannabidiol affects the localization of PPARG protein] (PMID 23220503)
- N-(2-cyclohexyloxy-4-nitrophenyl)methanesulfonamide inhibits the reaction [Celecoxib affects the localization of PPARG protein] (PMID 23943857)
- N-(2-cyclohexyloxy-4-nitrophenyl)methanesulfonamide inhibits the reaction [ciglitazone results in increased expression of PPARG mRNA] (PMID 11840453)
- N-(2-cyclohexyloxy-4-nitrophenyl)methanesulfonamide inhibits the reaction [Lovastatin analog affects the localization of PPARG protein] (PMID 26863638)
- N-(2-cyclohexyloxy-4-nitrophenyl)methanesulfonamide inhibits the reaction [pirinixic acid results in increased expression of PPARG mRNA] (PMID 11840453)
- N-(2-cyclohexyloxy-4-nitrophenyl)methanesulfonamide promotes the reaction [Cadmium Chloride results in increased expression of PTGS1 mRNA] (PMID 25645360)
- Dexamethasone inhibits the reaction [N-(2-cyclohexyloxy-4-nitrophenyl)methanesulfonamide results in increased expression of and results in increased activity of PTGS2 protein] (PMID 12517972)
- Dinoprostone inhibits the reaction [N-(2-cyclohexyloxy-4-nitrophenyl)methanesulfonamide inhibits the reaction [Lipopolysaccharides results in increased expression of PTGS2 mRNA]] (PMID 11095985)
- [N-(2-cyclohexyloxy-4-nitrophenyl)methanesulfonamide co-treated with [Vanadates results in increased abundance of Vanadium]] results in increased expression of PTGS2 protein (PMID 25398544)
- N-(2-cyclohexyloxy-4-nitrophenyl)methanesulfonamide inhibits the reaction [Cadmium Chloride results in increased expression of PTGS2 mRNA] (PMID 25645360)
- N-(2-cyclohexyloxy-4-nitrophenyl)methanesulfonamide inhibits the reaction [Celecoxib results in increased activity of PTGS2 protein] (PMID 23943857)
- N-(2-cyclohexyloxy-4-nitrophenyl)methanesulfonamide inhibits the reaction [cumene hydroperoxide results in increased expression of PTGS2 protein] (PMID 14972014)
- N-(2-cyclohexyloxy-4-nitrophenyl)methanesulfonamide inhibits the reaction [Lipopolysaccharides results in increased expression of PTGS2 mRNA] (PMID 11095985)
- N-(2-cyclohexyloxy-4-nitrophenyl)methanesulfonamide inhibits the reaction [[Lipopolysaccharides results in increased expression of PTGS2 mRNA] which results in increased chemical synthesis of Dinoprostone] (PMID 11095985)
- N-(2-cyclohexyloxy-4-nitrophenyl)methanesulfonamide inhibits the reaction [Resveratrol results in increased expression of PTGS2 mRNA] (PMID 29242151)
- N-(2-cyclohexyloxy-4-nitrophenyl)methanesulfonamide inhibits the reaction [Resveratrol results in increased expression of PTGS2 protein] (PMID 16928824)
- N-(2-cyclohexyloxy-4-nitrophenyl)methanesulfonamide inhibits the reaction [[Tetradecanoylphorbol Acetate results in increased activity of PTGS2 protein] which results in increased chemical synthesis of Dinoprostone] (PMID 9705326)
- N-(2-cyclohexyloxy-4-nitrophenyl)methanesulfonamide inhibits the reaction [VEGFA protein results in increased expression of PTGS2 mRNA] (PMID 18596194)
- N-(2-cyclohexyloxy-4-nitrophenyl)methanesulfonamide inhibits the reaction [VEGFA protein results in increased expression of PTGS2 protein] (PMID 18596194)
- [N-(2-cyclohexyloxy-4-nitrophenyl)methanesulfonamide results in decreased activity of PTGS2 protein] inhibits the reaction [Ceramides results in increased phosphorylation of TP53 protein] (PMID 23495037)
- [N-(2-cyclohexyloxy-4-nitrophenyl)methanesulfonamide results in decreased activity of PTGS2 protein] inhibits the reaction [Resveratrol results in increased activity of TP53 protein] (PMID 18446786)
- [N-(2-cyclohexyloxy-4-nitrophenyl)methanesulfonamide results in decreased activity of PTGS2 protein] which affects the susceptibility to Dinitrofluorobenzene (PMID 21362464)
- [N-(2-cyclohexyloxy-4-nitrophenyl)methanesulfonamide results in decreased activity of PTGS2 protein] which results in decreased abundance of Dinoprostone (PMID 12417326)
- [N-(2-cyclohexyloxy-4-nitrophenyl)methanesulfonamide results in decreased activity of PTGS2 protein] which results in decreased susceptibility to Ceramides (PMID 23495037)
- [N-(2-cyclohexyloxy-4-nitrophenyl)methanesulfonamide results in decreased activity of PTGS2 protein] which results in decreased susceptibility to o,p'-DDT (PMID 20678559)
- N-(2-cyclohexyloxy-4-nitrophenyl)methanesulfonamide results in increased expression of and results in increased activity of PTGS2 protein (PMID 12517972)
- PTGS2 protein results in increased susceptibility to N-(2-cyclohexyloxy-4-nitrophenyl)methanesulfonamide (PMID 11059772, 12414664)
- SUMO1 protein affects the reaction [N-(2-cyclohexyloxy-4-nitrophenyl)methanesulfonamide inhibits the reaction [Resveratrol results in increased expression of PTGS2 mRNA]] (PMID 29242151)
- N-(2-cyclohexyloxy-4-nitrophenyl)methanesulfonamide inhibits the reaction [Arachidonic Acid results in increased expression of SOD2 mRNA] (PMID 12031898)
- N-(2-cyclohexyloxy-4-nitrophenyl)methanesulfonamide inhibits the reaction [Arachidonic Acid results in increased expression of SOD2 protein] (PMID 12031898)
- N-(2-cyclohexyloxy-4-nitrophenyl)methanesulfonamide inhibits the reaction [anandamide results in increased expression of TIMP1 mRNA] (PMID 16330497)
- N-(2-cyclohexyloxy-4-nitrophenyl)methanesulfonamide inhibits the reaction [Dronabinol results in increased expression of TIMP1 mRNA] (PMID 16330497)
- N-(2-cyclohexyloxy-4-nitrophenyl)methanesulfonamide inhibits the reaction [methanandamide results in increased expression of TIMP1 mRNA] (PMID 16330497)
- N-(2-cyclohexyloxy-4-nitrophenyl)methanesulfonamide inhibits the reaction [methanandamide results in increased expression of TIMP1 protein] (PMID 16330497)
- N-(2-cyclohexyloxy-4-nitrophenyl)methanesulfonamide promotes the reaction [Lipopolysaccharides results in increased secretion of TNF protein] (PMID 15379866)
- N-(2-cyclohexyloxy-4-nitrophenyl)methanesulfonamide promotes the reaction [sodium arsenite results in increased expression of and results in increased localization of TNFRSF10B protein] (PMID 18222423)
- [N-(2-cyclohexyloxy-4-nitrophenyl)methanesulfonamide promotes the reaction [sodium arsenite results in increased expression of and results in increased localization of TNFRSF10B protein]] results in increased susceptibility to [TNFSF10 protein co-treated with Cycloheximide] (PMID 18222423)
- [N-(2-cyclohexyloxy-4-nitrophenyl)methanesulfonamide promotes the reaction [sodium arsenite results in increased expression of and results in increased localization of TNFRSF10B protein]] results in increased susceptibility to [TNFSF10 protein co-treated with Resveratrol] (PMID 18222423)
- N-(2-cyclohexyloxy-4-nitrophenyl)methanesulfonamide inhibits the reaction [Resveratrol results in increased expression of TP53 mRNA] (PMID 29242151)
- N-(2-cyclohexyloxy-4-nitrophenyl)methanesulfonamide inhibits the reaction [Resveratrol results in increased phosphorylation of TP53 protein] (PMID 16928824, 29242151)

Effects on cell and tissue processes:
- N-(2-cyclohexyloxy-4-nitrophenyl)methanesulfonamide inhibits the reaction [Cannabidiol results in increased apoptotic DNA fragmentation], in Lung, Tumor Cells, Cultured (PMID 23220503)
- N-(2-cyclohexyloxy-4-nitrophenyl)methanesulfonamide inhibits the reaction [Cannabidiol results in increased apoptotic DNA fragmentation], in Lung, Cell Line, Tumor (PMID 23220503)
- [N-(2-cyclohexyloxy-4-nitrophenyl)methanesulfonamide co-treated with Rosiglitazone] results in increased apoptotic process, in Pancreas, Cell Line, Tumor (PMID 19056168)
- N-(2-cyclohexyloxy-4-nitrophenyl)methanesulfonamide inhibits the reaction [bisphenol A results in decreased apoptotic process], in Prostate, Epithelial Cells (PMID 32753632)
- N-(2-cyclohexyloxy-4-nitrophenyl)methanesulfonamide inhibits the reaction [Celecoxib results in increased apoptotic process], in Lung, Cell Line, Tumor (PMID 23943857)
- N-(2-cyclohexyloxy-4-nitrophenyl)methanesulfonamide inhibits the reaction [Celecoxib results in increased apoptotic process], in Lung, Tumor Cells, Cultured (PMID 23943857)
- N-(2-cyclohexyloxy-4-nitrophenyl)methanesulfonamide inhibits the reaction [gastrin 17 results in decreased apoptotic process], in Esophagus, Cell Line, Tumor (PMID 19153190)
- N-(2-cyclohexyloxy-4-nitrophenyl)methanesulfonamide inhibits the reaction [methanandamide results in increased apoptotic process], in Neuroglia, Cell Line, Tumor (PMID 15361550)
- N-(2-cyclohexyloxy-4-nitrophenyl)methanesulfonamide results in increased apoptotic process, in Prostate, Cell Line, Tumor (PMID 12357301)
- N-(2-cyclohexyloxy-4-nitrophenyl)methanesulfonamide results in increased apoptotic process, in Pancreas, Cell Line, Tumor (PMID 19056168)
- N-(2-cyclohexyloxy-4-nitrophenyl)methanesulfonamide results in increased apoptotic process, in HeLa Cells (PMID 12970750)
- N-(2-cyclohexyloxy-4-nitrophenyl)methanesulfonamide results in increased apoptotic process, in Lung, Cell Line, Tumor (PMID 15572759)
- TNFRSF10B protein affects the reaction [N-(2-cyclohexyloxy-4-nitrophenyl)methanesulfonamide results in increased apoptotic process], in Lung, Cell Line, Tumor (PMID 15572759)
- N-(2-cyclohexyloxy-4-nitrophenyl)methanesulfonamide inhibits the reaction [Hexachlorobenzene results in increased cell chemotaxis], in Endometrium, Stromal Cells, Cell Line, Transformed (PMID 35181438)
- N-(2-cyclohexyloxy-4-nitrophenyl)methanesulfonamide affects cell cycle, in Pancreas, Cell Line, Tumor (PMID 11504793)
- N-(2-cyclohexyloxy-4-nitrophenyl)methanesulfonamide affects cell cycle, in Prostate, Cell Line, Tumor (PMID 12357301)
- N-(2-cyclohexyloxy-4-nitrophenyl)methanesulfonamide results in decreased cell cycle, in HT29 Cells (PMID 14567460)
- N-(2-cyclohexyloxy-4-nitrophenyl)methanesulfonamide results in decreased cell cycle, in Colon, Epithelial Cells, Cell Line, Tumor (PMID 14567460)
- N-(2-cyclohexyloxy-4-nitrophenyl)methanesulfonamide results in decreased cell cycle, in Urinary Bladder, Cell Line, Tumor (PMID 16391871)
- N-(2-cyclohexyloxy-4-nitrophenyl)methanesulfonamide results in decreased cell cycle, in Colon, Cell Line, Tumor (PMID 15754004)
- N-(2-cyclohexyloxy-4-nitrophenyl)methanesulfonamide inhibits the reaction [Tetrachlorodibenzodioxin results in increased cell migration], in Fetus, Lung, Fibroblasts, Cell Line (PMID 27697457)
- 2-chloro-5-nitrobenzanilide promotes the reaction [N-(2-cyclohexyloxy-4-nitrophenyl)methanesulfonamide inhibits the reaction [Cannabidiol results in decreased cell population proliferation]], in Lung, Tumor Cells, Cultured (PMID 23220503)
- 2-chloro-5-nitrobenzanilide promotes the reaction [N-(2-cyclohexyloxy-4-nitrophenyl)methanesulfonamide inhibits the reaction [Cannabidiol results in decreased cell population proliferation]], in Lung, Cell Line, Tumor (PMID 23220503)
- [Gemcitabine co-treated with N-(2-cyclohexyloxy-4-nitrophenyl)methanesulfonamide] results in decreased cell population proliferation, in Pancreas, Cell Line, Tumor (PMID 11504793)
- [N-(2-cyclohexyloxy-4-nitrophenyl)methanesulfonamide co-treated with Rosiglitazone] results in decreased cell population proliferation, in Pancreas, Cell Line, Tumor (PMID 19056168)
- N-(2-cyclohexyloxy-4-nitrophenyl)methanesulfonamide inhibits the reaction [Cannabidiol results in decreased cell population proliferation], in Lung, Tumor Cells, Cultured (PMID 23220503)
- N-(2-cyclohexyloxy-4-nitrophenyl)methanesulfonamide inhibits the reaction [Cannabidiol results in decreased cell population proliferation], in Lung, Cell Line, Tumor (PMID 23220503)
- N-(2-cyclohexyloxy-4-nitrophenyl)methanesulfonamide inhibits the reaction [PDGFA results in increased cell population proliferation], in Hepatic Stellate Cells (PMID 19201774)
- N-(2-cyclohexyloxy-4-nitrophenyl)methanesulfonamide inhibits the reaction [Resveratrol results in decreased cell population proliferation], in Prostate, Cell Line, Tumor (PMID 29242151)
- N-(2-cyclohexyloxy-4-nitrophenyl)methanesulfonamide inhibits the reaction [VEGFC protein results in increased cell population proliferation], in Blood, Cell Line, Tumor (PMID 24184161)
- N-(2-cyclohexyloxy-4-nitrophenyl)methanesulfonamide promotes the reaction [2-chloro-5-nitrobenzanilide inhibits the reaction [Cannabidiol results in decreased cell population proliferation]], in Lung, Tumor Cells, Cultured (PMID 23220503)
- N-(2-cyclohexyloxy-4-nitrophenyl)methanesulfonamide promotes the reaction [2-chloro-5-nitrobenzanilide inhibits the reaction [Cannabidiol results in decreased cell population proliferation]], in Lung, Cell Line, Tumor (PMID 23220503)
- N-(2-cyclohexyloxy-4-nitrophenyl)methanesulfonamide results in decreased cell population proliferation, in Pancreas, Cell Line, Tumor (PMID 19056168)
- N-(2-cyclohexyloxy-4-nitrophenyl)methanesulfonamide results in decreased cell population proliferation, in HT29 Cells (PMID 12417326, 14567460)
- N-(2-cyclohexyloxy-4-nitrophenyl)methanesulfonamide results in decreased cell population proliferation, in Colon, Epithelial Cells, Cell Line, Tumor (PMID 14567460)
- N-(2-cyclohexyloxy-4-nitrophenyl)methanesulfonamide results in decreased cell population proliferation, in Urinary Bladder, Cell Line, Tumor (PMID 16098373, 16391871)
- N-(2-cyclohexyloxy-4-nitrophenyl)methanesulfonamide results in decreased cell population proliferation (PMID 16098373)
- N-(2-cyclohexyloxy-4-nitrophenyl)methanesulfonamide results in decreased cell population proliferation, in Prostate, Cell Line, Tumor (PMID 29242151)
- N-(2-cyclohexyloxy-4-nitrophenyl)methanesulfonamide inhibits the reaction [bisphenol A results in increased cellular metabolic process], in Prostate, Epithelial Cells (PMID 32753632)
- N-(2-cyclohexyloxy-4-nitrophenyl)methanesulfonamide inhibits the reaction [bisphenol A results in increased cellular metabolic process], in Prostate, Fibroblasts (PMID 32753632)
- N-(2-cyclohexyloxy-4-nitrophenyl)methanesulfonamide inhibits the reaction [Hexachlorobenzene results in increased endothelial tube lumen extension], in Microvessels, Endothelial Cells, Cell Line (PMID 26358519)
- [N-(2-cyclohexyloxy-4-nitrophenyl)methanesulfonamide results in decreased activity of PTGS2 protein] inhibits the reaction [Ceramides affects positive regulation of apoptotic process], in Ovary, Cell Line, Tumor (PMID 23495037)
- N-(2-cyclohexyloxy-4-nitrophenyl)methanesulfonamide inhibits the reaction [cobaltous chloride results in increased positive regulation of cell death], in Skin, Keratinocytes, Cell Line (PMID 21779360)
- N-(2-cyclohexyloxy-4-nitrophenyl)methanesulfonamide inhibits the reaction [bisphenol A results in increased positive regulation of cell migration], in Endometrium, Epithelial Cells, Cell Line, Tumor (PMID 26546977)
- N-(2-cyclohexyloxy-4-nitrophenyl)methanesulfonamide inhibits the reaction [Hexachlorobenzene results in increased positive regulation of endothelial cell migration], in Microvessels, Endothelial Cells, Cell Line (PMID 26358519)
- N-(2-cyclohexyloxy-4-nitrophenyl)methanesulfonamide inhibits the reaction [Hexachlorobenzene results in increased positive regulation of ERK1 and ERK2 cascade], in Microvessels, Endothelial Cells, Cell Line (PMID 26358519)
- Methotrexate inhibits the reaction [N-(2-cyclohexyloxy-4-nitrophenyl)methanesulfonamide results in increased positive regulation of macrophage derived foam cell differentiation], in Macrophages, Cell Line (PMID 19035488)
- N-(2-cyclohexyloxy-4-nitrophenyl)methanesulfonamide results in increased positive regulation of macrophage derived foam cell differentiation, in Macrophages, Cell Line (PMID 19035488)
- N-(2-cyclohexyloxy-4-nitrophenyl)methanesulfonamide inhibits the reaction [[THPO protein co-treated with KITLG protein] results in increased positive regulation of megakaryocyte differentiation], in Fetal Blood, Hematopoietic Stem Cells (PMID 14726416)
- Thromboxane A2 analog inhibits the reaction [N-(2-cyclohexyloxy-4-nitrophenyl)methanesulfonamide inhibits the reaction [[THPO protein co-treated with KITLG protein] results in increased positive regulation of megakaryocyte differentiation]], in Fetal Blood, Hematopoietic Stem Cells (PMID 14726416)
- N-(2-cyclohexyloxy-4-nitrophenyl)methanesulfonamide inhibits the reaction [Hexachlorobenzene results in increased positive regulation of p38MAPK cascade], in Microvessels, Endothelial Cells, Cell Line (PMID 26358519)
- N-(2-cyclohexyloxy-4-nitrophenyl)methanesulfonamide inhibits the reaction [IL1A protein results in increased prostaglandin biosynthetic process], in Synovial Membrane, Cells, Cultured (PMID 15167967)
- N-(2-cyclohexyloxy-4-nitrophenyl)methanesulfonamide inhibits the reaction [Lovastatin analog results in increased prostaglandin biosynthetic process], in A549 Cells (PMID 26863638)
- N-(2-cyclohexyloxy-4-nitrophenyl)methanesulfonamide inhibits the reaction [Lovastatin analog results in increased prostaglandin biosynthetic process], in Lung, Cell Line, Tumor (PMID 26863638)
- N-(2-cyclohexyloxy-4-nitrophenyl)methanesulfonamide inhibits the reaction [[lipopolysaccharide, E coli O55-B5 affects prostaglandin metabolic process] which results in increased abundance of Dinoprostone], in Blood (PMID 10027849)
- N-(2-cyclohexyloxy-4-nitrophenyl)methanesulfonamide inhibits the reaction [lipopolysaccharide, E. coli O26-B6 results in increased prostaglandin production involved in inflammatory response], in Blood, Leukocytes, Mononuclear (PMID 10101034)
- N-(2-cyclohexyloxy-4-nitrophenyl)methanesulfonamide inhibits the reaction [[lipopolysaccharide, E. coli O26-B6 results in increased prostaglandin production involved in inflammatory response] which results in increased secretion of Dinoprostone], in Blood, Leukocytes, Mononuclear (PMID 10101034)
- N-(2-cyclohexyloxy-4-nitrophenyl)methanesulfonamide inhibits the reaction [[[Vanadates results in increased abundance of Vanadium] which results in increased prostaglandin secretion] which results in increased secretion of Dinoprostone], in THP-1 Cells (PMID 25398544)
- N-(2-cyclohexyloxy-4-nitrophenyl)methanesulfonamide inhibits the reaction [Hexachlorobenzene results in increased wound healing, spreading of cells], in Endometrium, Stromal Cells, Cell Line, Transformed (PMID 35181438)
